FXN-ISCU-NFS1-ISD11 complex
Organism: Mammalia
Source: CORUM 5.0

Subunits:
1. FXN
2. Iscu
3. Lyrm4
4. Nfs1